transcriptional regulator FleQ (fleQ, PA1097)

Organism: Pseudomonas aeruginosa PAO1
Location: Cytoplasmic
General function: regulation of transcription, DNA-templated, positive regulation of cilium-dependent cell motility, positive regulation of cell adhesion, transcription, DNA-templated, positive regulation of cell-substrate adhesion, negative regulation of extracellular matrix assembly, regulation of bacterial-type flagellum-dependent cell motility, regulation of bacterial-type flagellum-dependent cell motility
Specific function: sequence-specific DNA binding, DNA binding, ATP binding, cyclic-di-GMP binding, bacterial-type RNA polymerase core promoter sequence-specific DNA binding, sequence-specific DNA binding bacterial-type RNA polymerase transcription factor activity involved in negative regulation of transcription, sequence-specific DNA binding bacterial-type RNA polymerase transcription factor activity involved in positive regulation of transcription, cyclic-di-GMP binding

Gene Ontology
Function: sequence-specific DNA binding; DNA binding; ATP binding; cyclic-di-GMP binding; bacterial-type RNA polymerase core promoter sequence-specific DNA binding; sequence-specific DNA binding bacterial-type RNA polymerase transcription factor activity involved in negative regulation of transcription; sequence-specific DNA binding bacterial-type RNA polymerase transcription factor activity involved in positive regulation of transcription; cyclic-di-GMP binding
Process: regulation of transcription, DNA-templated; positive regulation of cilium-dependent cell motility; positive regulation of cell adhesion; transcription, DNA-templated; positive regulation of cell-substrate adhesion; negative regulation of extracellular matrix assembly; regulation of bacterial-type flagellum-dependent cell motility; regulation of bacterial-type flagellum-dependent cell motility